Ortholog: putative two-component system protein, hydrogenase maturation factor HypX/HoxX
KEGG ortholog K19640
Symbol: hypX, hoxX

Functional classification
- KEGG Orthology (KO) > Brite Hierarchies > Protein families: signaling and cellular processes > Two-component system
- Two-component system > NtrC family > HupT-HupR (hydrogenase synthesis regulation)

Cross-references
- COG: COG0223 COG1024
- GO: 0016742

References
- Durmowicz MC and Maier RJ. Roles of HoxX and HoxA in biosynthesis of hydrogenase in Bradyrhizobium japonicum. J Bacteriol 179:3676-82 (1997) PMID:9171416
- Van Soom C et al. Identification of a potential transcriptional regulator of hydrogenase activity in free-living Bradyrhizobium japonicum strains. Mol Gen Genet 239:235-40 (1993) PMID:8510650
